tRNA modification GTPase MnmE (gene MNME, UniProt Q1J6U1, HMDBP13537)

Organism: Streptococcus pyogenes MGAS10750
EC: 3.6.-.-
Specific function: Exhibits a very high intrinsic GTPase hydrolysis rate. Involved in the addition of a carboxymethylaminomethyl (cmnm) group at the wobble position (U34) of certain tRNAs, forming tRNA-cmnm(5)s(2)U34.
Domains: MMR_HSR1 (PF01926), TrmE_N (PF10396), MnmE_helical (PF12631)

Associated metabolites:
Formyltetrahydrofolate

Gene Ontology:
Biological process: tRNA modification
Cellular component: cytoplasm
Molecular function: metal ion binding; GTPase activity; GTP binding

References:
PMID 16636287